Organism: Gallus gallus
Source: miRTarBase
Content: experimentally tested microRNA to target interactions; genes are those of the organism named

Repressed targets with strong evidence (1):
- MAP3K20 (mitogen-activated protein kinase kinase kinase 20): Luciferase reporter assay, Western blotting, qRT-PCR; PMID 32014061

microRNA: hsa-miR-200a-3p
